Pathway figure: Citrobacter Infection and Wnt signaling
Paper: Citrobacter Infection and Wnt signaling. Shahid Umar. Curr Colorectal Cancer Rep. ;8(4):10.1007/s11888-012-0143-4. PMC3865928, F1
Automatic matches of the figure's words to Homo sapiens gene names (unchecked): GSK3B, APC, CTNNB1
Automatic matches of the figure's words to Mus musculus gene names (unchecked): Apc, Ctnnb1, da

Caption: When Wnt is absent, the destruction complex comprising of Axin, APC and the dual kinases, CKIα and GSK-3β phosphorylate β-catenin and present it to β-TrCP for ubiquitination followed by proteasomal degradation. Wnt target genes remain repressed due to binding of repressors such as Groucho and HDAC. In the presence of Wnt, the entire degradation complex can associate with the phosphorylated LRP5/6 wherein, β-catenin can still undergo phosphorylation at the consensus sites but its ubiquitination by β-TrCP is inhibited. Newly synthesized β-catenin which escapes phosphorylation translocates to the nucleus to activate downstream targets in association with transcription factor TCF.
